Betalain biosynthesis

31 reactions in ModelSEED biochemistry, ordered through shared intermediates.

1. L-Tyrosine:oxygen oxidoreductase (rxn00524): O2 + 2 H+ + L-Tyrosine => H2O + L-Dopa. EC 1.14.18.1
2. 3,4-Dihydroxy-L-phenylalanine:oxygen 4,5-oxidoreductase (recyclizing) (rxn01494): O2 + L-Dopa => H+ + 4-(L-Alanin-3-yl)-2-hydroxy-cis,cis-muconate 6-semialdehyde. EC 1.13.11.-, 1.13.11.29
3. R08837 (rxn15815): 4-(L-Alanin-3-yl)-2-hydroxy-cis,cis-muconate 6-semialdehyde => H2O + Betalamic acid
4. R08818 (rxn15801): H+ + Betalamic acid + cyclo-Dopa-glucuronylglucoside <=> H2O + Amaranthin
5. 1-O-feruloyl-beta-D-glucose:amaranthin feruloyltransferase (rxn14335): Amaranthin + 1-Feruloyl-D-glucose <=> D-Glucose + Celosianin II. EC 2.3.1.-; dG'0 -0.2 +/- 0.3 kcal/mol (eQuilibrator)
6. 1-O-feruloyl-beta-D-glucose:betanin feruloyltransferase (rxn14211): Betanin + 1-Feruloyl-D-glucose <=> D-Glucose + Lampranthin II. EC 2.3.1.-; dG'0 -1.7 +/- 0.4 kcal/mol (eQuilibrator)
7. 1-O-feruloyl-beta-D-glucose:betanin feruloyltransferase (rxn15806): Betanin + 1-Feruloyl-D-glucose <=> beta-D-Glucose + Lampranthin II. EC 2.3.1.-; dG'0 -1.5 +/- 0.2 kcal/mol (eQuilibrator)
8. 1-O-feruloyl-beta-D-glucose:amaranthin feruloyltransferase (rxn15802): Amaranthin + 1-Feruloyl-D-glucose <=> beta-D-Glucose + Celosianin II. EC 2.3.1.-; dG'0 -0.0 +/- 0.0 kcal/mol (eQuilibrator)
9. 1-O-feruloyl-beta-D-glucose:amaranthin feruloyltransferase (rxn15803): Amaranthin + 1-Feruloyl-D-glucose <=> Celosianin II + alpha-D-Glucose. EC 2.3.1.-; dG'0 -0.0 +/- 0.0 kcal/mol (eQuilibrator)
10. 1-O-feruloyl-beta-D-glucose:betanin feruloyltransferase (rxn15807): Betanin + 1-Feruloyl-D-glucose <=> Lampranthin II + alpha-D-Glucose. EC 2.3.1.-; dG'0 -1.5 +/- 0.2 kcal/mol (eQuilibrator)
11. L-Tyrosine,L-dopa:oxygen oxidoreductase (rxn01497): O2 + L-Tyrosine => H2O + Dopaquinone. EC 1.10.3.1, 1.14.18.1
12. R02962 (rxn11972): Dopaquinone => H+ + Leucodopachrome
13. UDP-glucose:2,3-dihydro-5,6-dihydroxyindole-2-carboxylate 5-O-beta-D-glucosyltransferase (rxn14249): UDP-glucose + Leucodopachrome => UDP + H+ + cyclo-Dopa 5-O-glucoside. EC 2.4.1.-; dG'0 -18.4 +/- 0.5 kcal/mol (eQuilibrator)
14. UDP-glucuronate:cyclo-DOPA-5-O-glucoside 2'-O-beta-D-glucuronosyltransferase (rxn14206): UDPglucuronate + cyclo-Dopa 5-O-glucoside <=> UDP + H+ + cyclo-Dopa-glucuronylglucoside. EC 2.4.1.-; dG'0 -0.9 +/- 0.6 kcal/mol (eQuilibrator)
15. 3,4-Dihydroxy-L-phenylalanine carboxy-lyase (rxn01499): H+ + L-Dopa => CO2 + Dopamine. EC 4.1.1.25, 4.1.1.28
16. S-Adenosyl-L-methionine:catechol O-methyltransferase (rxn02994): S-Adenosyl-L-methionine + Dopamine <=> S-Adenosyl-homocysteine + H+ + 3-Methoxytyramine. EC 2.1.1.6
17. R08831 (rxn15811): 3-Methoxytyramine + Betalamic acid <=> H2O + 3-Methoxytyramine-betaxanthin
18. UDP-glucose:betanidin 6-O-beta-D-glucosyltransferase (rxn13960): UDP-glucose + Betanidin => UDP + H+ + Gomphrenin-I. EC 2.4.1.-; dG'0 -18.3 +/- 0.5 kcal/mol (eQuilibrator)
19. dopamine:oxygen oxidoreductase (rxn13968): O2 + 2 Dopamine => 2 H2O + 2 Dopamine quinone. EC 1.10.3.-
20. R08833 (rxn15812): Dopamine quinone => H+ + 5,6-Indolinediol
21. R08834 (rxn15813): H+ + Betalamic acid + 5,6-Indolinediol <=> H2O + 2-Descarboxy-betanidin
22. UDP-glucuronate:betanin beta-D-glucuronosyltransferase (rxn13970): UDPglucuronate + Betanin <=> UDP + H+ + Amaranthin. EC 2.4.1.-; dG'0 -1.0 +/- 0.6 kcal/mol (eQuilibrator)
23. UDP-glucose:betanidin 5-O-beta-D-glucosyltransferase (rxn14075): UDP-glucose + Betanidin => UDP + H+ + Betanin. EC 2.4.1.-; dG'0 -18.4 +/- 0.5 kcal/mol (eQuilibrator)
24. dopaxanthin:oxygen oxidoreductase (rxn14223): O2 + 2 Dopaxanthin => 2 H2O + 2 Dopaxanthin quinone. EC 1.10.3.-
25. R08829 (rxn15810): Dopaxanthin quinone => Betanidin
26. portulacaxanthin-II,dopaxanthin:oxygen oxidoreductase (rxn14330): O2 + Portulacaxanthin II => H2O + Dopaxanthin quinone. EC 1.14.18.-
27. R08820 (rxn15804): H+ + Betalamic acid + cyclo-Dopa 5-O-glucoside <=> H2O + Betanin
28. R08821 (rxn15805): H+ + Leucodopachrome + Betalamic acid <=> H2O + Betanidin
29. R08825 (rxn15808): L-Tyrosine + Betalamic acid <=> H2O + Portulacaxanthin II
30. R08827 (rxn15809): L-Dopa + Betalamic acid <=> H2O + Dopaxanthin
31. R08835 (rxn15814): Dopamine + Betalamic acid <=> H2O + Miraxanthin-V